One subsystem of Thomas2014 - The effect of aspirin resistance on platelet metabolism (constraint-based modelling) (BioModels MODEL1401290000), a genome-scale metabolic model of an unnamed organism: 6 reactions and 2 genes.

1. L-gulonate 3-dehydrogenase, EC 1.1.1.45
   L-Gulonate cytosol + Nicotinamide adenine dinucleotide cytosol ⇌ H+ cytosol + 3-Dehydro-L-gulonate cytosol + Nicotinamide adenine dinucleotide - reduced cytosol  (cytosol)

2. dehydro-L-gulonate decarboxylase, EC 4.1.1.34
   H+ cytosol + 3-Dehydro-L-gulonate cytosol ⇌ CO2 cytosol + L-Xylulose cytosol  (cytosol)

3. xylulose reductase, EC 1.1.1.10
   L-Xylulose cytosol + H+ cytosol + Nicotinamide adenine dinucleotide phosphate - reduced cytosol ⇌ Xylitol cytosol + Nicotinamide adenine dinucleotide phosphate cytosol  (cytosol)
   Genes: 51181

4. xylitol dehydrogenase (D-xyulose-forming)
   Xylitol cytosol + Nicotinamide adenine dinucleotide cytosol ⇌ Nicotinamide adenine dinucleotide - reduced cytosol + D-Xylulose cytosol + H+ cytosol  (cytosol)

5. xylulokinase, EC 2.7.1.17
   ATP cytosol + D-Xylulose cytosol → D-Xylulose 5-phosphate cytosol + ADP cytosol + H+ cytosol  (cytosol)
   Genes: 9942

6. gulonate dehydrogenase, endoplasmic reticulum, EC 1.1.1.19, 1.1.1.2
   D-Glucuronate ER + H+ ER + Nicotinamide adenine dinucleotide phosphate - reduced ER ⇌ Nicotinamide adenine dinucleotide phosphate ER + L-Gulonate ER  (endoplasmic reticulum)

Subsystem: Pentose and Glucuronate Interconversions